MNXR99994: Galactomannan transport via ABC system

Reaction: Galactomannan(n=6 repeat units mannose, alpha-1,4 man) [side 1] + H(+) [side 1] + ADP [side 1] + phosphate [side 1] = Galactomannan(n=6 repeat units mannose, alpha-1,4 man) [side 2] + ATP [side 1] + H2O [side 1]
Mass and charge balanced. Transport between compartments.

The same reaction in each source database:
- BiGG GALMAN6abc (Galactomannan transport via ABC system): ADP C10H12N5O10P2 [cytosol] + H+ [cytosol] + Phosphate [cytosol] + Galactomannan(n=6 repeat units mannose, alpha-1,4 man) [cytosol] = ATP C10H12N5O13P3 [cytosol] + H2O H2O [cytosol] + Galactomannan(n=6 repeat units mannose, alpha-1,4 man) [extracellular]
